# Globoside NeuGcNeuGc-GalGb4Cer (d18:0)

SwissLipids class SLM:000758256.
Synonyms: alpha-NeuGc-(2->8)-alpha-NeuGc-(2->3)-beta-D-Gal-(1->3)-beta-D-GalNAc-(1->3)-alpha-D-Gal-(1->4)-beta-D-Gal-(1->4)-beta-D-Glc-(1<->1')-ceramide(d18:0)
Parent class: Globoside NeuGcNeuGc-GalGb4Cer
Formula: C73H123N4O46R
SMILES: [C@H]([C@@H](CCCCCCCCCCCCCCC)O)(NC(=O)*)CO[C@@H]1O[C@@H]([C@@H](O[C@@H]2O[C@@H]([C@H](O[C@@H]3[C@@H]([C@@H](O[C@H]4[C@@H]([C@H]([C@@H](O)[C@H](O4)CO)O[C@@H]5O[C@@H]([C@H](O)[C@@H]([C@H]5O)O[C@]6(O[C@]([C@@H]([C@H](C6)O)NC(CO)=O)([C@@H]([C@H](O[C@]7(O[C@]([C@@H]([C@H](C7)O)NC(CO)=O)([C@@H]([C@@H](CO)O)O)[H])C(=O)[O-])CO)O)[H])C([O-])=O)CO)NC(C)=O)[C@H]([C@H](O3)CO)O)O)[C@@H]([C@H]2O)O)CO)[C@@H]([C@H]1O)O)CO
ChEBI: CHEBI:141174
Lipid structures in the class: 85